2-(4'-Chlorophenyl)-3,3-dichloropropenoate (cpd04050) in ModelSEED biochemistry

formula C9H4Cl3O2, charge -1, mass 249.0; SMILES O=C([O-])C(=C(Cl)Cl)c1ccc(Cl)cc1; InChIKey VENGXMIQYSHOTO-UHFFFAOYSA-M

KEGG C06646

Formed in:
- H2O + Cl- + 6-Oxo-2-hydroxy-7-(4'-chlorophenyl)-3,8,8-trichloroocta-2E,4E,7E- trienoate <=> 2-(4'-Chlorophenyl)-3,3-dichloropropenoate + 2-Hydroxy-3-chloropenta-2,4-dienoate (rxn03664, EC 3.7.1.-)
- 4-Chloroacetophenone => 2-(4'-Chlorophenyl)-3,3-dichloropropenoate (rxn03777)
- H2O + 6-Oxo-2-hydroxy-7-(4'-chlorophenyl)-3,8,8-trichloroocta-2E,4E,7E- trienoate => H+ + 2-(4'-Chlorophenyl)-3,3-dichloropropenoate + 2-Hydroxy-3-chloropenta-2,4-dienoate (rxn06905, EC 3.7.1.-)
Consumed in:
- 2-(4'-Chlorophenyl)-3,3-dichloropropenoate => 4-Chlorophenylacetate (rxn03771)